# MALITSKY_MYB76_DN

Organism: Arabidopsis thaliana
Source: PlantGSEA

Down-regulated genes in MYB76 (Table S4 PubmedID:18829985)

In this study, transcriptomics and metabolomics Data were integrated in order to examine the regulation of glucosinolate (GS) biosynthesis in Arabidopsis (Arabidopsis thaliana) and its interface with pathways of primary metabolism. Our genetic material for analyses were transgenic plants overexpressing members of two clades of genes (ALTERED TRYPTOPHAN REGULatION1 [atR1]-like and MYB28-like) that regulate the aliphatic and indole GS biosynthetic pathways (AGs and IGs, respectively). We show that activity of these regulators is not restricted to the metabolic space surrounding GS biosynthesis but is tightly linked to more distal metabolic networks of primary metabolism. This suggests that with similarity to the regulators we have investigated here, other factors controlling pathways of secondary metabolism might also control core pathways of central metabolism. The relatively broad view of transcripts and metabolites altered in transgenic plants overexpressing the different factors underlined novel links of GS metabolism to additional metabolic pathways, including those of jasmonic acid, folate, benzoic acid, and various phenylpropanoids. It also revealed transcriptional and metabolic hubs in the "distal" network of metabolic pathways supplying precursors to GS biosynthesis and that overexpression of the atR1-like clade genes has a much broader effect on the metabolism of indolic compounds than described previously. While the reciprocal, negative cross talk between the methionine and tryptophan pathways that generate GSs in Arabidopsis has been suggested previously, we now show that it is not restricted to AGs and IGs but includes additional metabolites, such as the phytoalexin camalexin. Combining the profiling Data of transgenic lines with gene expression correlation analysis allowed us to propose a model of how the balance in the metabolic network is maintained by the GS biosynthesis regulators. It appears that atR1/MYB34 is an important mediator between the gene activities of the two clades. While it is very similar to the atR1-like clade members in terms of downstream gene targets, its expression is highly correlated with that of the MYB28-like clade members. Finally, we used the unique transgenic plants obtained here to show that AGs are likely more potent deterrents of the whitefly Bemisia tabaci compared with IGs. The influence on insect behavior raises an important question for future investigation of the functional aspect of our initial finding, which pointed to enriched expression of the MYB28-like clade genes in the abaxial domain of the Arabidopsis leaf

Genes (21):
- ADT4 (arogenate dehydratase 4)
- ADT5 (arogenate dehydratase 5)
- AOP1 (2-oxoglutarate (2OG) and Fe(II)-dependent oxygenase superfamily protein)
- ASN2 (asparagine synthetase 2)
- AT1G03400 (2-oxoglutarate (2OG) and Fe(II)-dependent oxygenase superfamily protein)
- AT5G43450 (2-oxoglutarate (2OG) and Fe(II)-dependent oxygenase superfamily protein)
- CYP71A13 (cytochrome P450 family 71 polypeptide)
- CYP79B2 (cytochrome P450, family 79, subfamily B, polypeptide 2)
- CYP79B3 (cytochrome P450, family 79, subfamily B, polypeptide 3)
- CYP83B1 (cytochrome P450, family 83, subfamily B, polypeptide 1)
- MOT1 (molybdate transporter 1)
- MOT2 (sulfate transmembrane transporter)
- MYB122 (myb domain protein 122)
- MYB28 (myb domain protein 28)
- MYB51 (myb domain protein 51)
- PAD3 (Cytochrome P450 superfamily protein)
- SAM1 (S-adenosylmethionine synthetase 1)
- SERAT2;2 (serine acetyltransferase 2;2)
- SULTR3;1 (sulfate transporter 3;1)
- TAT3 (tyrosine aminotransferase 3)
- YUC1 (Flavin-binding monooxygenase family protein)

Authors: Liming Lai and Xijin Ge
Collection: Literature
